SEC13 (SGD:S000004198)
Organism: Saccharomyces cerevisiae S288C
Type: Gene Ontology causal activity model

Annotated activities:
- SEC13 acts in positive regulation of TORC1 signaling [mutant phenotype: PMID 23974112]
- SEC13 acts in ERAD pathway [mutant phenotype: PMID 12538638]
- SEC13 acts in positive regulation of DNA-templated transcription [direct assay: PMID 15817685]
- SEC13 acts in COPII-coated vesicle budding [mutant phenotype: PMID 8432727]
- SEC13 acts in nuclear pore localization [mutant phenotype: PMID 10747086]
- SEC13 has structural molecule activity [mutant phenotype: PMID 22300850]
Other statements:
- SEC13 (located in cell periphery) [high throughput direct assay: PMID 26928762]
- SEC13 (part of COPII vesicle coat) [direct assay: PMID 11717432]
- SEC13 (part of Seh1-associated complex) [direct assay: PMID 21454883]
- SEC13 (part of nuclear pore outer ring) [direct assay: PMID 11823431]